TGM6 (Homo sapiens): relations recorded in HumanCyc
The pairs below are inferred automatically from reactions and complexes. Any citations are for those, not for the pair itself.

TGM6 catalyses a step that follows the step catalysed by ABHD14B [PMID 31478652]; PARK7 [PMID 25416785].
TGM6 catalyses a step that precedes the step catalysed by CPS1 [PMID 6249820, 7248316]; GLUL [PMID 8551033, 9359847]; GMPR; GMPR2; GNPDA1; GNPDA2.
TGM6 controls consumption of L-glutaminyl-peptide.
TGM6 controls production of ammonium.